Protein complexes predicted from mass spectrometry experiments, hu.MAP 3.0, confidence level 2 of 6 (1 is the highest)
Organism: Homo sapiens

Complex 07469.1: TH, MTFR2
Complex 07470.1: MYBL1, MYBL2, LIN52, LIN9, LIN54, LIN37
Complex 07471.1: GPX1, DUSP3
Complex 07472.1: UBE2K, IL23R, Q6ZMK1, LITAF
Complex 07473.1: VSTM2A, ACAD8
Complex 07474.1: PDGFRL, SGSM1
Complex 07475.1: CNKSR3, SAMD12, ARHGAP39, NISCH
Complex 07476.1: ATP5PD, ATP5MG, MT-ATP6, MT-ATP8, ATP5F1B, ATP5PF, ATP5PB, ATP5F1D, ATP5F1C, ATP5PO, ATP5F1E, ATP5ME, KDSR, ZFYVE27, CERS6, RETREG3, SLC43A3, ATP5IF1
Complex 07477.1: GIPC1, NTRK3, GIPC2, SH3BP4
Complex 07478.1: PRICKLE3, MCTP2
Complex 07479.1: KPNA3, KPNA4, KPNA2, KPNB1, KIFC1, NUP50
Complex 07480.1: YIF1A, ATP5MF, TMEM161B
Complex 07481.1: RPA2, RPA1, RPA3, RPA4, RPAIN, HMCES, MACROD1
Complex 07482.1: ZBTB39, FAM86B1, Q9NVL1
Complex 07483.1: MICAL2, JPH3, GCC1, JPH4
Complex 07484.1: POR, CYB5R2, FCHSD1, TMEM40, RHCG, RNF115
Complex 07485.1: ZNF749, ZNF17, LTBP2, ZNF497, ZNF607, PGPEP1
Complex 07486.1: ATL2, RAB18
Complex 07487.1: ZNF780A, RPL13, ZNF317, ZNF624
Complex 07488.1: HSD17B8, MOCOS
Complex 07489.1: UBE2R2, PGAP2, NFU1
Complex 07490.1: MT-ATP8, ATP5ME, TAS2R41, PIGM, PILRB
Complex 07491.1: GJC1, KCNE4
Complex 07492.1: IPO7, NUP107, NUP188, NUP37, NUP210, NUP133, AHCTF1, SEH1L, AAAS, SPAST
Complex 07493.1: RBM10, TRIR
Complex 07494.1: SPRY2, CAV3, MIS18BP1, SARM1, MAP7D3, ANKRD13C
Complex 07495.1: SH3GLB2, SH3GLB1
Complex 07496.1: ZMYM4, POGZ, ZNF428, CHAMP1, MAD2L2
Complex 07497.1: UQCRH, UQCRC2, UQCR10
Complex 07498.1: STATH, DPP4, CXCL17, RPTN, VSIG10L, FNDC5
Complex 07499.1: DPPA4, NT5C3A
Complex 07500.1: ACTA2, ACTA1, CAP1
Complex 07501.1: HSD17B1, IL5RA, SEMA3B, OLFML2A, RTN4RL2, PXDN
Complex 07502.1: TNFRSF10A, TNFRSF10B, GPR3, UGCG, LAPTM4B, PROKR1
Complex 07503.1: ITGAD, MESD, HIGD2A, RCE1
Complex 07504.1: LATS1, MYOZ1, LATS2
Complex 07505.1: THBS4, THBS3, CORO7
Complex 07506.1: PIK3CA, AGBL5, IL20RA
Complex 07507.1: TSPAN5, IMMP1L, SNX25, TMEM248
Complex 07508.1: PDE9A, PRKG2, UNC119, RFTN1
